S-adenosyl-L-methionine biosynthesis in Danio rerio (Zebrafish) (Brachydanio rerio)

Class: Amino-acid biosynthesis

Sub-pathway: S-adenosyl-L-methionine from L-methionine
Step 1 of 1: Methionine adenosyltransferase 2 subunit beta, gene mat2b, UniProt Q5BJJ6
  Function: Regulatory subunit of S-adenosylmethionine synthetase 2, an enzyme that catalyzes the formation of S-adenosylmethionine from methionine and ATP. Regulates MAT2A catalytic activity by changing its kinetic properties, increasing its affinity for L-methionine. Can bind NADP (in vitro).
  Evidence for the pathway: by similarity
